ZNF341: pathway-derived functional interactions
Reactome functional interaction network. Organism: Homo sapiens.

ZNF341 is acted on by [expression control] CTCF, E2F1, EP300, JUND, NR3C1, RAD21.